MNXR112076: R08535

Reaction: hopane-29-acetate (MNXM11830) = squalene (MNXM1363956)
Not balanced or not checked.
Compounds:
- hopane-29-acetate (MNXM11830; chebi:5760), C32H54O2, charge 0, SMILES CC(=O)OCC(C)[C@H]1CC[C@]2(C)[C@H]3CC[C@@H]4[C@@]5(C)CCCC(C)(C)[C@@H]5CC[C@@]4(C)[C@]3(C)CC[C@@H]12
- squalene (MNXM1363956; chebi:15440), C30H50, charge 0, SMILES CC(C)=CCC/C(C)=C/CC/C(C)=C/CC/C=C(\C)CC/C=C(\C)CCC=C(C)C

The same reaction in each source database:
- KEGG R08535: Squalene <=> Hopane-29-acetate
- ModelSEED rxn12176 (R08535): Supraene = Hopane-29-acetate
